Organism: Homo sapiens
Source: HGNC, mainclass

Members (4):
ACAN, BCAN, NCAN, VCAN

Category: Hyalectan proteoglycans